Pathway figure: RAS–RAF–MEK–ERK pathway is activated in many types of cancer
Paper: Cardiovascular Effects of the MEK Inhibitor, Trametinib: A Case Report, Literature Review, and Consideration of Mechanism. Mary Banks, et al. Cardiovasc Toxicol. 2017 Oct;17(4):487-493. PMC6319910, F2

Caption: RAS–RAF–MEK–ERK pathway is activated in many types of cancer. Trametinib inhibits MEK1/2, blocking the activation of ERK1/2. Dabrafenib and vemurafenib inhibit RAF activation.Trametinib and dabrafenib are used in combination to treat BRAF V600 mutated melanoma
